2-acetolactate methylmutase
KEGG reaction R03052

## Equation
2-Acetolactate <=> 3-Hydroxy-3-methyl-2-oxobutanoic acid

## Compounds
  2-Acetolactate (C00900, C5H8O4)
  3-Hydroxy-3-methyl-2-oxobutanoic acid (C04181, C5H8O4)

## Substrate-product pairs
  2-Acetolactate / 3-Hydroxy-3-methyl-2-oxobutanoic acid (RC00837)

## Enzymes
  2-acetolactate mutase (EC 5.4.99.3)

## Cross-references
  RHEA: 16364
